CHRM2 (cholinergic receptor, muscarinic 2)
Signalling relations curated in SPIKE. Organism: Homo sapiens.

Member of: Rhodopsin-alpha (family)